Glutathione
Cricetulus griseus, Comparative Toxicogenomics Database, MeSH D005978

Interactions in context:
- Glutathione promotes the reaction [AKR1B1 protein results in decreased susceptibility to Acrolein] (PMID 14676331)
- Glutathione promotes the reaction [AKR1B1 protein results in decreased susceptibility to glycolaldehyde] (PMID 14676331)
